# glycolate dehydrogenase
EC 1.1.99.14
Class: Oxidoreductases > Acting on the CH-OH group of donors > With unknown physiological acceptors
Systematic name: glycolate:acceptor 2-oxidoreductase
Also called: glycolate oxidoreductase; glycolic acid dehydrogenase; glycolate:(acceptor) 2-oxidoreductase

## Reaction
* glycolate + acceptor = glyoxylate + reduced acceptor

## Reactions in KEGG
* Glycolate + Acceptor <=> Glyoxylate + Reduced acceptor (R00476)

## Substrates
* glycolate; acceptor

## Products
* glyoxylate; reduced acceptor

## Pathways
* Glyoxylate and dicarboxylate metabolism (map00630)
* Metabolic pathways (map01100)
* Microbial metabolism in diverse environments (map01120)

## Comment
* Also acts on (R)-lactate. 2,6-Dichloroindophenol and phenazine methosulfate can act as acceptors.

## Orthologs
* glycolate dehydrogenase FAD-linked subunit (glcD, K00104): E. coli glcD
* glycolate dehydrogenase FAD-binding subunit (glcE, K11472): E. coli glcE
* glycolate dehydrogenase iron-sulfur subunit (glcF, K11473): E. coli glcF

## History
* EC 1.1.99.14 created 1978

## References
* Lord JM. Glycolate oxidoreductase in Escherichia coli. Biochim Biophys Acta 267:227-37 (1972) PMID:4557653
